Pathway: dTMP biosynthesis via salvage pathway
Organism: Sinorhizobium medicae (strain WSM419) (Ensifer medicae)

Class: Pyrimidine metabolism

Sub-pathway: dTMP from thymine
Step 1 of 2: Thymidine phosphorylase, gene deoA (Smed_3342), UniProt A6UET3, EC 2.4.2.4
  thymidine + phosphate = 2-deoxy-alpha-D-ribose 1-phosphate + thymine [RHEA:16037]
  Evidence for the pathway: by sequence model
